Glycerol fermentation in Escherichia coli O6:H1 (strain CFT073 / ATCC 700928 / UPEC)

Class: Polyol metabolism

Sub-pathway: glycerone phosphate from glycerol (oxidative route)
Step 1 of 2: Glycerol dehydrogenase, gene gldA (c4904), UniProt P0A9S6, EC 1.1.1.6
  glycerol + NAD(+) = dihydroxyacetone + NADH + H(+) [RHEA:13769]
  Cofactors: Zn(2+)
  Function: Catalyzes the NAD-dependent oxidation of glycerol to dihydroxyacetone (glycerone). Allows microorganisms to utilize glycerol as a source of carbon under anaerobic conditions.
